iETEC_1333: Glyoxylate Metabolism
Organism: Escherichia coli ETEC H10407
4 reactions and 4 genes.

reaction | equation | compartment | EC | gene rule | PMID
Glyoxalate carboligase | 2 Glyoxylate + H+ → 2-Hydroxy-3-oxopropanoate + CO2 | cytosol | 4.1.1.47 | ETEC_0560 | -
Glycerate kinase | ATP + (R)-Glycerate → 3-Phospho-D-glycerate + ADP + H+ | cytosol | 2.7.1.31 | ETEC_0566 | -
Glycolate dehydrogenase (NAD) | Glyoxylate + H+ + NADH → Glycolate + NAD+ | cytosol | 1.1.1.79, 1.1.1.26, 1.1.1.29 | ETEC_3797 or ETEC_1098 | -
Glycolate dehydrogenase (NADP) | Glyoxylate + H+ + NADPH → Glycolate + NADP+ | cytosol | 1.1.1.79 | ETEC_1098 or ETEC_3797 | -